nucleoside diphosphate phosphatase
Rhea reaction RHEA:64880

Enzyme classification: EC 3.6.1.6, nucleoside diphosphate phosphatase
Equation: CDP + H2O = CMP + phosphate + H(+)
Participants:
- CDP [CDP(3−)]: CHEBI:58069; formula C9H12N3O11P2, charge -3; SMILES Nc1ccn([C@@H]2O[C@H](COP(=O)([O-])OP(=O)([O-])[O-])[C@@H](O)[C@H]2O)c(=O)n1
- H2O [water]: CHEBI:15377; formula H2O, charge 0; SMILES O
- CMP [cytidine 5'-monophosphate(2−)]: CHEBI:60377; formula C9H12N3O8P, charge -2; SMILES Nc1ccn([C@@H]2O[C@H](COP(=O)([O-])[O-])[C@@H](O)[C@H]2O)c(=O)n1
- phosphate [hydrogenphosphate]: CHEBI:43474; formula HO4P, charge -2; SMILES O=P([O-])([O-])O
- H(+) [hydron]: CHEBI:15378; formula H, charge 1; SMILES [H+]
Reaction SMILES (left to right): NC1=NC(=O)N([C@@H]2O[C@H](COP(=O)([O-])OP(=O)([O-])[O-])[C@@H](O)[C@H]2O)C=C1.[H]O[H]>>NC1=NC(=O)N([C@@H]2O[C@H](COP(=O)([O-])[O-])[C@@H](O)[C@H]2O)C=C1.O=P([O-])([O-])O.[H+]
Status: approved, chemically balanced.
Gene Ontology function: GO:0036384 CDP phosphatase activity
Cross-references: Reactome R-HSA-8851225.6; Reactome R-HSA-8851396.6; Reactome R-HSA-8851550.6; MetaCyc RXN-12198; KEGG R00514
Comment: RHEA:64880 part of RHEA:64908
Specific form of: a ribonucleoside 5'-diphosphate + H2O = a ribonucleoside 5'-phosphate + phosphate + H(+) (RHEA:36799)

Enzymes curated in Swiss-Prot (18 proteins, 9 organisms):
- Homo sapiens (Human): ENTPD3, Ectonucleoside triphosphate diphosphohydrolase 3 (O75355; physiological direction left-to-right; experimental; PMID:10231536, PMID:11300774); ENTPD5, Nucleoside diphosphate phosphatase ENTPD5 (O75356; physiological direction left-to-right; experimental; PMID:10400613); ENTPD1, Ectonucleoside triphosphate diphosphohydrolase 1 (P49961; physiological direction left-to-right; curator inference; PMID:8529670); ENTPD2, Ectonucleoside triphosphate diphosphohydrolase 2 (Q9Y5L3; physiological direction left-to-right; experimental; PMID:10510450)
- Rattus norvegicus (Rat): Entpd2, Ectonucleoside triphosphate diphosphohydrolase 2 (O35795; physiological direction left-to-right; experimental; PMID:10231370, PMID:15362980); Entpd1, Ectonucleoside triphosphate diphosphohydrolase 1 (P97687; physiological direction left-to-right; by similarity); Entpd5, Ectonucleoside triphosphate diphosphohydrolase 5 (Q6P6S9; physiological direction left-to-right; by similarity)
- Staphylococcus aureus (strain NCTC 8325 / PS 47): SAOUHSC_02004, Nucleoside triphosphate/diphosphate phosphatase (Q2G2M8; experimental; PMID:27422825)
- Ailuropoda melanoleuca (Giant panda): ENTPD5, Ectonucleoside triphosphate diphosphohydrolase 5 (D2GZV9; physiological direction left-to-right; by similarity)
- Bos taurus (Bovine): ENTPD5, Ectonucleoside triphosphate diphosphohydrolase 5 (E1BPW0; physiological direction left-to-right; by similarity); ENTPD1, Ectonucleoside triphosphate diphosphohydrolase 1 (O18956; physiological direction left-to-right; by similarity)
- Gallus gallus (Chicken): ENTPD5, Ectonucleoside triphosphate diphosphohydrolase 5 (E1C1L6; physiological direction left-to-right; by similarity); ENTPD2, Ectonucleoside triphosphate diphosphohydrolase 2 (P79784; physiological direction left-to-right; by similarity)
- Mesocricetus auratus (Golden hamster): ENTPD5, Ectonucleoside triphosphate diphosphohydrolase 5 (Q9QYC8; physiological direction left-to-right; by similarity)
- Mus musculus (Mouse): Entpd2, Ectonucleoside triphosphate diphosphohydrolase 2 (O55026; physiological direction left-to-right; by similarity); Entpd1, Ectonucleoside triphosphate diphosphohydrolase 1 (P55772; physiological direction left-to-right; by similarity); Entpd5, Ectonucleoside triphosphate diphosphohydrolase 5 (Q9WUZ9; physiological direction left-to-right; by similarity)
- Sus scrofa (Pig): ENTPD1, Ectonucleoside triphosphate diphosphohydrolase 1 (Q9MYU4; physiological direction left-to-right; by similarity)

Literature: PMID:15576788, PMID:11041856
